MNXR154829: Glucuronidation of atorvastatin to atorvastatin ether glucuronide (G1) in hepatocytes

Reaction: 2 UDP + Atorvastatin-ether-glucuronide -G1 = 2 UDP-alpha-D-glucuronate + Atorvastatin-acid
Mass and charge balanced.

The same reaction in each source database:
- BiGG ATVETHGLUChc (Glucuronidation of atorvastatin to atorvastatin ether glucuronide (G1) in hepatocytes): 2 H+ + 2 UDP C9H11N2O12P2 + Atorvastatin-ether-glucuronide -G1 = 2 UDP-D-glucuronate + Atorvastatin-acid
- VMH ATVETHGLUChc: 2 UDP-D-glucuronate + atorvastatin-acid => 2 h + 2 UDP + atorvastatin-ether-glucuronide -G1
